Curated chemical-gene interactions, Comparative Toxicogenomics Database
Organism: Drosophila melanogaster

Interactions in context:
- the compound inhibits the reaction [methylmercuric chloride results in increased expression of E(SPL)MGAMMA-HLH mRNA] (PMID 16757030)

Compound: N-(2(R)-2-(hydroxamidocarbonylmethyl)-4-methylpentanoyl)-L-tryptophan methylamide (MeSH C078131)
